Ligand: tolterodine
Type: synthetic organic, approved drug

Targets:
M1 receptor [CHRM1] (antagonist, non-selective; pKi 8.4-8.5; human; PMID 20590605, 9671109)
M2 receptor [CHRM2] (antagonist, inverse agonist, non-selective; pKi 8.4-8.5; human; PMID 20590605, 9671109)
M3 receptor [CHRM3] (antagonist, non-selective; pKi 8.4-8.5; human; PMID 20590605, 9671109)
M4 receptor [CHRM4] (antagonist, non-selective; pKi 8.3-8.4; human; PMID 20590605, 9671109)
M5 receptor [CHRM5] (antagonist, non-selective; pKi 8.5-8.8; human; PMID 20590605, 9671109)